Pathway: L-histidine degradation into L-glutamate
Organism: Aromatoleum aromaticum (strain DSM 19018 / LMG 30748 / EbN1) (Azoarcus sp. (strain EbN1))

Class: Amino-acid degradation

Sub-pathway: N-formimidoyl-L-glutamate from L-histidine
Step 1 of 3: Histidine ammonia-lyase, gene hutH (AZOSEA32610), UniProt Q5NZX8, EC 4.3.1.3
  L-histidine = trans-urocanate + NH4(+) [RHEA:21232]
  Location: Cytoplasm
  Evidence for the pathway: by sequence model
Step 3 of 3: Imidazolonepropionase, gene hutI (AZOSEA32590), UniProt Q5NZY0, EC 3.5.2.7
  4-imidazolone-5-propanoate + H2O = N-formimidoyl-L-glutamate [RHEA:23660]
  Cofactors: Zn(2+), Fe(3+)
  Location: Cytoplasm
  Function: Catalyzes the hydrolytic cleavage of the carbon-nitrogen bond in imidazolone-5-propanoate to yield N-formimidoyl-L-glutamate. It is the third step in the universal histidine degradation pathway.
  Evidence for the pathway: by sequence model

Sub-pathway: L-glutamate from N-formimidoyl-L-glutamate (hydrolase route)
Step 1 of 1: Formimidoylglutamase, gene hutG (AZOSEA32580), UniProt Q5NZY1, EC 3.5.3.8
  N-formimidoyl-L-glutamate + H2O = formamide + L-glutamate [RHEA:22492]
  Cofactors: Mn(2+)
  Evidence for the pathway: by sequence model
